2-nonaprenylphenol (cpd16768) in ModelSEED biochemistry

formula C51H78O, charge 0; SMILES CC(C)=CCC/C(C)=C/CC/C(C)=C/CC/C(C)=C/CC/C(C)=C/CC/C(C)=C/CC/C(C)=C/CC/C(C)=C/CC/C(C)=C/Cc1ccccc1O; InChIKey MQWDEJWAPBLVSY-SSRAZKMSSA-N

Synonyms: 2-[(2E,6E,10E,14E,18E,22E,26E,30E)-3,7,11,15,19,23,27,31,35-nonamethylhexatriaconta-2,6,10,14,18,22,26,30,34-nonaen-1-yl]phenol; 2-all-trans-nonaprenylphenol

MetaCyc CPD-9863; ChEBI 84510

Formed in:
- H+ + Nonaprenyl-4-hydroxybenzoate => CO2 + 2-nonaprenylphenol (rxn13044, EC 4.1.1.-, 4.1.1.98)
Consumed in:
- O2 + 2 H+ + 2-nonaprenylphenol => H2O + 2-nonaprenyl-6-hydroxyphenol (rxn13107)
- NADPH + O2 + H+ + 2-nonaprenylphenol => H2O + NADP + 2-nonaprenyl-6-hydroxyphenol (rxn25466, EC 1.14.13.-)
- NADPH + O2 + H+ + 2-nonaprenylphenol => H2O + NADP + 2-(all-trans-nonaprenyl)benzene-1,4-diol (rxn40906)